UDP-N-acetyl-alpha-D-glucosamine biosynthesis in Cupriavidus pinatubonensis (strain JMP 134 / LMG 1197) (Cupriavidus necator (strain JMP 134))

Class: Nucleotide-sugar biosynthesis

Sub-pathway: N-acetyl-alpha-D-glucosamine 1-phosphate from alpha-D-glucosamine 6-phosphate (route II)
Step 2 of 2: Bifunctional protein GlmU, gene glmU (Reut_A0229), UniProt Q476S2, EC 2.7.7.23, 2.3.1.157
  alpha-D-glucosamine 1-phosphate + acetyl-CoA = N-acetyl-alpha-D-glucosamine 1-phosphate + CoA + H(+) [RHEA:13725]
  N-acetyl-alpha-D-glucosamine 1-phosphate + UTP + H(+) = UDP-N-acetyl-alpha-D-glucosamine + diphosphate [RHEA:13509]
  Cofactors: Mg(2+)
  Location: Cytoplasm
  Evidence for the pathway: by sequence model

Sub-pathway: UDP-N-acetyl-alpha-D-glucosamine from N-acetyl-alpha-D-glucosamine 1-phosphate
Step 1 of 1: Bifunctional protein GlmU, gene glmU (Reut_A0229), UniProt Q476S2, EC 2.7.7.23, 2.3.1.157
  alpha-D-glucosamine 1-phosphate + acetyl-CoA = N-acetyl-alpha-D-glucosamine 1-phosphate + CoA + H(+) [RHEA:13725]
  N-acetyl-alpha-D-glucosamine 1-phosphate + UTP + H(+) = UDP-N-acetyl-alpha-D-glucosamine + diphosphate [RHEA:13509]
  Cofactors: Mg(2+)
  Location: Cytoplasm
  Function: Catalyzes the last two sequential reactions in the de novo biosynthetic pathway for UDP-N-acetylglucosamine (UDP-GlcNAc). The C-terminal domain catalyzes the transfer of acetyl group from acetyl coenzyme A to glucosamine-1-phosphate (GlcN-1-P) to produce N-acetylglucosamine-1-phosphate (GlcNAc-1-P), which is converted into UDP-GlcNAc by the transfer of uridine 5-monophosphate (from uridine 5-triphosphate), a reaction catalyzed by the N-terminal domain.
  Evidence for the pathway: by sequence model
